Cyanidin 5-O-beta-D-glucoside 3-O-beta-D-sambubioside
KEGG compound C20493

Properties
  Formula: C32H39O20
  Exact mass: 743.2035
  Mol weight: 743.64

Reactions
  Cyanidin 3-O-beta-D-sambubioside + UDP-glucose <=> Cyanidin 5-O-beta-D-glucoside 3-O-beta-D-sambubioside + UDP (R10294, EC 2.4.1.295)

Pathways
  Anthocyanin biosynthesis (map00942)

Classification
  Lipids > PK  Polyketides > PK12 Flavonoids > PK1201 Anthocyanidins
  Glycosides > O-glycosides > Anthocyanin glycosides > Glycosylated cyanidin
  Dietary phytochemicals [br08012.html] > Flavonoids

Cross-references
  PubChem: 172232242
  LIPIDMAPS: LMPK12010126
